Curated chemical-gene interactions, Comparative Toxicogenomics Database
Organism: Mus musculus

The compound affects the activity of protein:
- Tnf, Trpv1 (PMID 20383154)

Interactions in context:
- the compound inhibits the reaction [Carrageenan results in increased expression of CCL2 protein] (PMID 20383154)
- the compound inhibits the reaction [Carrageenan results in increased expression of CCL3 protein] (PMID 20383154)
- CMKLR1 results in increased susceptibility to the compound (PMID 20383154)
- the compound inhibits the reaction [Carrageenan results in increased expression of IL1B protein] (PMID 20383154)
- the compound inhibits the reaction [Carrageenan results in increased expression of IL6 protein] (PMID 20383154)
- the compound inhibits the reaction [Capsaicin results in increased phosphorylation of MAPK1 protein] (PMID 20383154)
- the compound inhibits the reaction [TNF results in increased phosphorylation of MAPK1 protein] (PMID 20383154)
- the compound inhibits the reaction [Capsaicin results in increased phosphorylation of MAPK3 protein] (PMID 20383154)
- the compound inhibits the reaction [TNF results in increased phosphorylation of MAPK3 protein] (PMID 20383154)
- the compound inhibits the reaction [Carrageenan results in increased expression of TNF protein] (PMID 20383154)
- the compound inhibits the reaction [Capsaicin results in increased activity of TRPV1 protein] (PMID 20383154)

Compound: 5S,12R,18R-trihydroxy-6Z,8E,10E,14Z,16E-eicosapentaenoic acid (MeSH C499823)
